Pathway figure: Notch pathway
Paper: Segmentation of the vertebrate spine: from clock to scoliosis. Olivier Pourquié. Cell. ;145(5):650-663. PMC3164975, Figure 2
Automatic matches of the figure's words to Danio rerio gene names (unchecked): notch1a, her7, her11, her12

Caption: (A) Smooth transcriptional waves of cyclic gene expression sweeping through the zebrafish PSM (shown in blue).(B) Schematic representation of the PSM cells as coupled phase oscillators.(C) Model of the zebrafish oscillator. The Notch pathway has been proposed to synchronize oscillations by coupling by connecting the zebrafish Her1/Her7 intracellular oscillator to the Notch/DeltaC intercellular loop. The transcription factors Her1/Her7 establish a negative feedback loop controling the periodic repression of DeltaC, allowing the synchronous activation of Notch signaling in neighboring cells. In addition to receiving inputs from Notch signaling, the Her1/Her7 oscillator requires the Her13.2 partner, which is downstream of FGF signaling. The coupling between cellular oscillators provided by the Notch/Delta intercellular loop is thought to confer robustness to the clock synchronized oscillations against developmental noise such as cell proliferation, cell movement or stochastic gene expression.
